Sphingomyelin (cpd00431) in ModelSEED biochemistry

formula C24H48N2O6PR, charge 0, mass 492.0; SMILES *C(=O)N[C@@H](COP(=O)([O-])OCC[N+](C)(C)C)[C@H](O)/C=C/CCCCCCCCCCCCC

Synonyms: N-acyl-4-sphingenyl-1-O-phosphorylcholines; N-acyl-sphingosylphosphorylcholine; a sphingomyelin; an N-acyl-sphingosylphosphorylcholine; ceramide phosphocholine; sphingomyelins

KEGG C00550; MetaCyc N-acyl-sphingosylphosphorylcholine; ChEBI 17636

Formed in:
- Ceramide + CDPcholine <=> CMP + H+ + Sphingomyelin (rxn01381, EC 2.7.8.3)
- Sphingosyl-phosphocholine + Acyl-CoA <=> CoA + H+ + Sphingomyelin (rxn06178, EC 2.3.1.24)
- Ceramide + Lecithin <=> Sphingomyelin + 1,2-Diacyl-sn-glycerol (rxn14381, EC 2.7.8.27)
- Ceramide + Lecithin <=> Sphingomyelin + 1,2-Diacyl-sn-glycerol (rxn39927)
- CDPcholine + an N-acylsphing-4-enine <=> CMP + H+ + Sphingomyelin (rxn49050)
- an N-acylsphing-4-enine + a 1,2-diacyl-sn-glycero-3-phosphocholine <=> Sphingomyelin + a 1,2-diacyl-sn-glycerol (rxn49223)
- H2O [inside] + ATP [inside] + Sphingomyelin [inside] => ADP [inside] + Phosphate [inside] + H+ [inside] + Sphingomyelin [outside] (rxn50902)
- Sphingomyelin [inside] <=> Sphingomyelin [outside] (rxn51051)
- Lecithin + an N-acylsphing-4-enine <=> Sphingomyelin + a 1,2-diacylglycerol (rxn51392)
- 1,2-dihexadecanoyl-sn-glycero-3-phosphocholine + an N-acylsphing-4-enine <=> Sphingomyelin + 1,2-dipalmitoylglycerol (rxn51706)
Consumed in:
- H2O + Sphingomyelin <=> H+ + Ceramide + Phosphocholine (rxn01844, EC 3.1.4.12)
- H2O + Sphingomyelin <=> H+ + Choline + Ceramide phosphate (rxn01845, EC 3.1.4.41)
- H2O + H+ + Sphingomyelin <=> Sphingosyl-phosphocholine + Fatty-Acids (rxn46404)
- H2O + Sphingomyelin <=> H+ + Phosphocholine + an N-acylsphing-4-enine (rxn49269)
- H2O + H+ + Sphingomyelin <=> Sphingosyl-phosphocholine + a carboxylate (rxn49976)
- Sphingomyelin + 1-(9Z-octadecenoyl)-2-acyl-sn-3-glycerol <=> an N-acylsphing-4-enine + a 1-(9Z-octadecenoyl)-2-acyl-sn-glycero-3-phosphocholine (rxn51705)